opn8c (ZFIN:ZDB-GENE-040724-51)
GO-CAM causal activity model. Organism: Danio rerio.

Annotated activities:
- opn8c acts causally upstream of or within phototransduction [direct assay: PMID 26450929]